Model networks for the interaction of COI1 and the ethylene perception-response pathway in physiological processes such as root growth, germination and fertility in Arabidopsis
Illuminating COI1. Eri Adams, et al. Plant Signal Behav. 2010 Dec;5(12):1682-1684. PMC3115136, F1

Automatic matches of the figure's words to Homo sapiens gene names (unchecked): SLC31A1, MECR, TNFSF14
